Reaction: Tuberculosinyl diphosphate = (2E,6E,10E)-geranylgeranyl diphosphate
Not balanced or not checked.

The same reaction in each source database:
- BiGG: Tuberculosinyl diphosphate = Geranylgeranyl diphosphate C20H33O7P2

Names: Halima-5(6),13-dien-15-yl-diphosphate lyase (cyclizing)

Source identifiers: BiGG TBSYNLDPS
MetaNetX MNXR162911
